GATAD2A: pathway-derived functional interactions
Reactome functional interaction network. Organism: Homo sapiens.

- GATAD2A is acted on by [expression control] ELF1, FOS, NFYA, NFYB, PBX3, RFX5, SP1, SP2.
- GATAD2A is functionally linked, without direction, to [same complex, shared input] CHD3, CHD4, GATA1, GATAD2B, HDAC1, HDAC2, MBD2, MBD3, MBD3L2, MTA2, RBBP4, RBBP7, ZFPM1.
- GATAD2A is functionally linked, without direction, to [shared input] PRMT5, WDR77.